SAS2 (SGD:S000004734)
Organism: Saccharomyces cerevisiae S288C
Type: Gene Ontology causal activity model

Annotated activities:
- SAS2 has acetyltransferase activity [PMID 11731479]
- SAS2 has histone acetyltransferase activity [PMID 12626510]
- SAS2 acts in silent mating-type cassette heterochromatin formation [PMID 27655944]
- SAS2 acts in subtelomeric heterochromatin formation [PMID 11731479]
- SAS2 has zinc ion binding [PMID 30358795]
Other statements:
- SAS2 (located in chromatin) [PMID 11731479]
- SAS2 (part of SAS acetyltransferase complex) [PMID 15788653]